Roles of Gasdermin D in Coronavirus Infection and Evasion
The Roles of Gasdermin D in Coronavirus Infection and Evasion. Xiang Liu, et al. Front Microbiol. 2021;12:784009. PMC8662355, F2

GSDMD-mediated pyroptosis during coronavirus infections. After recognizing and binding to the cell surface receptor, the coronavirus enters the cell through internalization and carries out transcription and translation processes inside cells. Intracellular viral RNA initiates signaling through cytosolic pattern recognition receptors, such as NLRP1, NLRP3, and AIM2. PRRs recognize viral RNA and recruit ASC and pro-caspase-1 to form inflammasome and promote caspase-1 activation. Activated caspase-1 promotes the cleavage of pro-IL-1β and pro-IL-18. Meanwhile, GSDMD is cleaved by caspase-1 within the linker between the GSDMD N-terminal and GSDMD C-terminal domains. The GSDMD N-terminal domain binds to the cell membrane and oligomerizes to form a pore. Pore formation leads to the influx of water molecules and the secretion of IL-1β and IL-18, which eventually leads to cell swelling and subsequent pyroptosis. The nucleoprotein of some coronavirus, such as SARS-CoV-2, can effectively block the caspase-1 mediated cleavage of GSDMD by binding the GSDMD linker region. Furthermore, 3C-like protease of coronavirus incorrectly cleaves GSDMD and produces a non-functional N-terminal. Coronaviruses escape from GSDMD-mediated pyroptosis through the pathways mentioned above. In addition to the canonical pyroptosis pathway, caspase-4/5/11 can also induce pyroptosis through the non-canonical pathway. LPS binds to procaspase-4/5/11 and promotes the activation of caspase-4/5/11. Activated caspase-4/5/11 can also cleave the GSDMD linker to generate the pore-forming GSDMD-N terminal, causing potassium (K+) outflow and NLRP3 inflammasome activation leading to pyroptosis.

Candidate Homo sapiens genes, from OCR of the figure and alias matching: NLRP3, GSDMD, AFP
Candidate Mus musculus genes, from OCR of the figure and alias matching: Nlrp3, Gsdmd, Afp
